# Short transient receptor potential channel complex, TRPC4 variant
Organism: Homo sapiens
Complex Portal accession: CPX-25778
Assembly: Homotetramer

Non-selective, multimeric cation channel permeable by Na+ and Ca2+. Activators and modulators of channel activity may include endogenous and dietary lipids and metal ions such as Zn2+. Appear to play a role in a wide range of cellular processes that require calcium signaling.

Properties: Each protein in the tetrameric receptor complex contains six transmembrane (TM) helices. Following the S6 helix, a TRP helix or so-called TRP box runs parallel to the membrane surface and is believed to play an important role in gating of TRP channels. The cytoplasmic C-terminal of each chain contains a TRP helix (TRP box) which runs parallel to the membrane surface and may play a role in TRP channel gating.

Gene Ontology: calcium channel activity (GO:0005262); regulation of cytosolic calcium ion concentration (GO:0051480); cation channel complex (GO:0034703); calcium ion transmembrane transport (GO:0070588)

Components:
TRPC4 (Short transient receptor potential channel 4, UniProt Q9UBN4), 4 copies

Evidence: biological system reconstruction evidence based on paralogy evidence used in manual assertion (ECO:0005546)
References: PMID 32004513, PMID 38273937, PMID 22157757